CXCL6 (Homo sapiens): relations recorded in Comparative Toxicogenomics Database
This database curates links between chemicals and genes. Its gene-to-gene pairs are inferred by rule, often only because both genes are linked to the same chemical, so the cited papers may not show a direct effect.

CXCL6 has its expression controlled by IL1B; NOG [PMID 27188386]; TNF.
CXCL6 has its state changed by AKR1C3 [PMID 21910479, 33491125]; AKR7A2 [PMID 21910479, 33491125]; ALB [PMID 11961005, 33491125]; ALOX5 [PMID 10698703, 33491125]; AOC3 [PMID 16081681, 33491125]; APP [PMID 12192006, 24276282, 33491125]; ATP7A [PMID 29058724, 33491125]; CAT [PMID 7491977, 9825118, 11297530, 11641398, 18930813, 19231354 and 7 more]; CSF2 [PMID 33491125, 37871686]; CYP1A1 [PMID 25061110, 33491125]; CYP1A2 [PMID 25061110, 33491125]; CYP2C9 [PMID 25061110, 33491125]; CYP2D6 [PMID 25061110, 33491125]; CYP2E1 [PMID 25061110, 33491125]; CYP3A4 [PMID 25061110, 33491125]; CYP4A11 [PMID 25061110, 33491125]; DCXR [PMID 28595002, 33491125]; GPX1 [PMID 8824885, 33491125]; HTN3 [PMID 18975018, 33491125]; IAPP [PMID 23793354, 33491125]; IFNG [PMID 24518246, 33491125]; IGF1 [PMID 22843358, 33491125]; IL13 [PMID 24518246, 33491125]; IL1B [PMID 10802230, 33491125]; INS [PMID 22031853, 33491125].
CXCL6 has its state changed by NQO1 [PMID 9343371, 15044633, 33491125]; POR [PMID 20561902, 21215309, 25061110, 27558805, 29058724, 33491125]; PRDX1 [PMID 33491125]; PRKCD [PMID 25523949, 33491125]; PRNP [PMID 17112476, 33491125]; SIRT6 [PMID 33491125, 36356655]; SLC45A4 [PMID 29058724, 33491125]; SNCA [PMID 33491125]; SOD1 [PMID 8824885, 33491125]; SOD2 [PMID 10464329, 11297530, 12538496, 16162655, 16910777, 18930813 and 5 more]; TNF [PMID 7534305, 9374527, 10802230, 12723939, 19608869, 20978231 and 1 more]; VEGFA [PMID 31162603, 33491125].
CXCL6 is affected by 1-nitropyrene [PMID 19428942]; 17beta-estradiol [PMID 22217510]; 2,2',5,5'-tetrachlorobiphenyl [PMID 36804509]; 4,4'-sulfonyldiphenol [PMID 27685785]; 8'-apo-beta,psi-caroten-8'-al [PMID 17034753]; L-ascorbic acid [PMID 19932582]; Manganese [PMID 17175027]; N-Acetyl-S-(1,2-dichlorovinyl)-cysteine [PMID 16844155]; N-acetyl-L-cysteine [PMID 26138014]; Resveratrol [PMID 23224687, 23557933]; S-(1,2-dichlorovinyl)-L-cysteine [PMID 35811015]; Zinc deficiency [PMID 16979875]; benzo[a]pyrene [PMID 27901495]; beta-carotene [PMID 17034753]; bisphenol A [PMID 27685785, 28736254, 31601247]; cadmium dichloride [PMID 26138014]; cannabinoid [PMID 31250491]; crocidolite asbestos [PMID 24160326, 25757056]; cyclosporin A [PMID 22147139, 27989131]; dexamethasone [PMID 25047013]; dorsomorphin [PMID 27188386]; doxorubicin [PMID 16404146, 29803840]; folic acid [PMID 28752528]; formaldehyde [PMID 28937961]; fulvestrant [PMID 31601247].
CXCL6 is affected by hydrogen peroxide [PMID 32949572, 33491125]; hydrolysable tannin [PMID 15976037]; lipopolysaccharide [PMID 22235868, 35811015]; manganese(II) chloride [PMID 17175027]; nickel atom [PMID 24768652, 25583101]; nickel dichloride [PMID 17312168]; nickel sulfate [PMID 18832182]; norethisterone acetate [PMID 22217510]; ozone [PMID 31476115]; p-chloromercuribenzoic acid [PMID 26272509, 27188386]; paracetamol [PMID 26690555]; phenylmercury acetate [PMID 26272509, 27188386]; phorbol 13-acetate 12-myristate [PMID 16979875]; ritonavir [PMID 26626330]; silver molecular entity [PMID 29703973]; sodium arsenite [PMID 28595984, 34032870]; trichostatin A [PMID 24935251]; valproic acid [PMID 23179753, 24383497, 24935251, 25979313, 26272509, 27188386 and 2 more]; zinc dichloride [PMID 19428942].